Pathway figure: miRNA biogenesis pathway and various single nucleotide polymorphisms (SNPs) occurring at different steps of the pathway that play a pivotal role in prediction of breast cancer risk development
Paper: Breast Cancer and miR-SNPs: The Importance of miR Germ-Line Genetics. Poonam Malhotra, et al. Noncoding RNA. 2019 Mar;5(1):27. PMC6468861, F2
Automatic matches of the figure's words to Homo sapiens gene names (unchecked): DROSHA, DGCR8, AGO2
